Organism: Arabidopsis thaliana
Source: ATRM (Arabidopsis Transcriptional Regulatory Map)

Activated targets (6):
- ETC1 (AT1G01380), Homeodomain-like superfamily protein: PMID 17885086, 18644155
- GL2 (AT1G79840), HD-ZIP IV family of homeobox-leucine zipper protein with lipid-binding START domain-containing protein: PMID 9477315, 12974811, 19395683, 17885086, 15584952, 18948276
- TTG2 (AT2G37260), WRKY family transcription factor family protein: PMID 17766401
- CPC (AT2G46410), Homeodomain-like superfamily protein: PMID 19136646, 18766177, 17885086, 18644155, 19772572
- ETC3 (AT4G01060), C-terminal domain phosphatase-like 3: PMID 18644155
- TRY (AT5G53200), Homeodomain-like superfamily protein: PMID 19136646, 9836744, 18766177, 18644155

Regulon: GL1 regulon
Regulator gene: AT3G27920, myb domain protein 0
